MNXR129869: reaction in the MetaNetX namespace

Reaction: alpha-Aminoisobutyryl-Gly-Gly (MNXM166941) + H2O (WATER) = 2-aminoisobutanoate (MNXM34885) + glycylglycine (MNXM727715)
Not balanced or not checked.
EC numbers: 3.4.11

The same reaction in each source database:
- SABIO-RK 10603: H2O + alpha-Aminoisobutyryl-Gly-Gly = 2-Amino-2-methylpropanoate + Gly-Gly
